2-hydroxybutyric acid
Sus scrofa, Comparative Toxicogenomics Database, MeSH C031570

Effects on cell and tissue processes:
- [Bungarotoxins affects metabolic process] which results in increased abundance of 2-hydroxybutyric acid, in Serum (PMID 34343594)
